Organism: Toxoplasma gondii ME49
Source: Library of Apicomplexan Metabolic Pathways (LAMP)

Enzymes:
- Glycerate dehydrogenase; EC Number: 1.1.1.29; Gene id: TGME49_214760; Protein localisation: Extracellular?; Localisation data source: Previous publication
- Phosphoglycerate dehydrogenase; EC Number: 1.1.1.95; Gene id: TGME49_239820; Protein localisation: Cytosol; Localisation data source: Previous publication
- Glycine dehydrogenase; EC Number: 1.4.4.2; Gene id: Missing in annotation
- Dihydrolipoyl dehydrogenase; EC Number: 1.8.1.4; Gene id: TGME49_206470; Protein localisation: Mitochondrion; Localisation data source: Apiloc; Previous publication
- Dihydrolipoyl dehydrogenase; EC Number: 1.8.1.4; Gene id: TGME49_305980; Protein localisation: Apicoplast; Localisation data source: Apiloc; Previous publication; Orthology transformation from P. falciparum
- Serine hydroxymethyltransferase; EC Number: 2.1.2.1; Gene id: TGME49_234190; Protein localisation: Cytoskeleton; Localisation data source: Previous publication
- Aminomethyltransferase; EC Number: 2.1.2.10; Gene id: TGME49_237470; Protein localisation: Mitochondrion; Localisation data source: Previous publication
- Aminomethyltransferase; EC Number: 2.1.2.10; Gene id: TGME49_283820
- 5-aminolevulinate synthase; EC Number: 2.3.1.37; Gene id: TGME49_258690
- Asparate transaminase; EC Number: 2.6.1.1; Gene id: TGME49_248600; Protein localisation: Cytosol; Localisation data source: Previous publication
- Serine/pyruvate transaminase; EC Number: 2.6.1.51; Gene id: TGME49_239530; Protein localisation: Cytosol; Localisation data source: Previous publication
- Phosphoserine transaminase; EC Number: 2.6.1.52; Gene id: TGME49_218780; Protein localisation: Cytosol; Localisation data source: Previous publication
- Glycerate kinase; EC Number: 2.7.1.31; Gene id: TGME49_244150; Protein localisation: Nucleus; Localisation data source: Previous publication
- 3-mercaptopyruvate sulfurtransferase; EC Number: 2.8.1.2; Gene id: TGME49_305910; Protein localisation: Extracellular?; Localisation data source: Previous publication
- Phosphoserine phosphatase; EC Number: 3.1.3.3; Gene id: TGME49_222900
- Cystathionine beta-synthase; EC Number: 4.2.1.22; Gene id: TGME49_259180
- Cystathionine gamma-lyase; EC Number: 4.4.1.1; Gene id: TGME49_312930
- Serine-tRNA ligase; EC Number: 6.1.1.11; Gene id: TGME49_251690; Protein localisation: Apicoplast; Localisation data source: Previous publication
- Serine-tRNA ligase; EC Number: 6.1.1.11; Gene id: TGME49_271625; Protein localisation: Apicoplast; Localisation data source: Apiloc
- Glycine-tRNA ligase; EC Number: 6.1.1.14; Gene id: TGME49_254200
- Glycine-tRNA ligase; EC Number: 6.1.1.14; Gene id: TGME49_256990; Protein localisation: Apicoplast; Localisation data source: Previous publication
- Cysteine-tRNA ligase; EC Number: 6.1.1.16; Gene id: TGME49_299810; Protein localisation: Apicoplast; Localisation data source: Apiloc; Previous publication
- other listed genes: TGME49_002660, TGME49_002670, TGME49_028075, TGME49_046680
- other listed genes: TGME49_055230, TGME49_057386, TGME49_077960, TGME49_088755
- other listed genes: TGME49_088760, TGME49_088765, TGME49_088770, TGME49_094100
- other listed genes: TGME49_101999
- other listed genes: TGME49_007365, TGME49_007380, TGME49_007810, TGME49_008480
- other listed genes: TGME49_020620, TGME49_054100, TGME49_075340, TGME49_088980
- other listed genes: TGME49_100634, TGME49_101997, TGME49_110875, TGME49_110880
- other listed genes: TGME49_119330
- other listed genes: TGME49_057383, TGME49_082100, TGME49_082110, TGME49_082120
- other listed genes: TGME49_100637, TGME49_105505

The pathway described above is: Glycine, serine and cysteine metabolism

Toxoplasma gondii possesses the ability to synthesise glycine, serine and cysteine. Toxoplasma can synthesise serine with glycerate/glycerate-3-phosphate as the substrate. The Toxoplasma genome has the genes for the enzymes glycerate kinase, phosphoglycerate dehydrogenase, phosphoserine transaminase and phosphoserine phosphatase which lead to the de novo biosynthesis of serine. This is consistent with the previous observation that Toxoplasma can synthesise serine, whereas Plasmodium has an auxotrophic requirement for serine from hosts [1]. The presence of genes for the enzymes cystathionine beta-synthase (4.2.1.22) and cystathionine gamma-lyase (4.4.1.1) suggests that it can inter-convert serine into cysteine as in humans and in other animals. However, it has been suggested that Toxoplasma possesses an auxotrophic requirement for cysteine before [1]. These observations have led to the extension of glycine and serine metabolism pathway in MPMP into glycine, serine and cysteine metabolism pathway for Toxoplasma.
List of genes annotated as tRNA-Gly in T. gondii genome
List of genes annotated as tRNA-Ser in T. gondii genome
List of genes annotated as tRNA-Cys in T. gondii genome

Sources and fates of metabolites:
- substrate 3-P-D-glycerate, from Glycolysis
- substrate L-Glutamate, from Glutamate metabolism
- product 2-oxoglutarate, used in Tricarboxylic acid (TCA) cycle, Glutamate metabolism
- substrate 2-oxoglutarate, from Pyruvate metabolism, Tricarboxylic acid (TCA) cycle
- product L-Glutamate, used in Glutamate metabolism
- substrate Alanine, from Alanine metabolism
- product Pyruvate, used in Glycolysis, Pyruvate metabolism, Alanine metabolism
- substrate Tetrahydrofolate, from Folate biosynthesis
- product 5,10-methylene tetrahydrofolate, used in Folate biosynthesis
- substrate Succinyl-CoA, from Tricarboxylic acid (TCA) cycle
- product 5-aminolevulinate, used in Porphyrin metabolism
- substrate L-homocysteine, from Methionine metabolism
- product 2-oxobutanoate, used in Host?
- substrate Sulfite, from Host?
- product Thiosulfate, used in Host?
